ODAD3: pathway-derived functional interactions
Reactome functional interaction network. Organism: Homo sapiens.

- ODAD3 is acted on by [expression control] CTCF, YY1.